Curated chemical-gene interactions, Comparative Toxicogenomics Database (part 2 of 2)
Organism: Mus musculus

- [the compound co-treated with Lamivudine] results in increased expression of KLHL28 mRNA (PMID 16931933)
- [the compound co-treated with Lamivudine co-treated with Indinavir] results in increased expression of LAMC2 mRNA (PMID 16931933)
- [the compound co-treated with Lamivudine co-treated with Saquinavir] results in increased expression of LAMC2 mRNA (PMID 16931933)
- [the compound co-treated with Lamivudine co-treated with Saquinavir] results in decreased expression of LEF1 mRNA (PMID 16931933)
- [the compound co-treated with Lamivudine co-treated with Indinavir] results in decreased expression of LEP mRNA (PMID 16931933)
- [the compound co-treated with Lamivudine co-treated with Saquinavir] results in decreased expression of LEP mRNA (PMID 16931933)
- [the compound co-treated with Lamivudine co-treated with Indinavir] results in decreased expression of LPL mRNA (PMID 11741158)
- [the compound co-treated with Lamivudine] results in decreased expression of LPL mRNA (PMID 11741158)
- [the compound co-treated with Lamivudine co-treated with Indinavir] results in increased expression of LY6F mRNA (PMID 16931933)
- [the compound co-treated with Lamivudine co-treated with Saquinavir] results in increased expression of LY6F mRNA (PMID 16931933)
- [the compound co-treated with Lamivudine co-treated with Indinavir] results in increased expression of LY6I mRNA (PMID 16931933)
- [the compound co-treated with Lamivudine co-treated with Saquinavir] results in increased expression of LY6I mRNA (PMID 16931933)
- [the compound co-treated with Lamivudine] results in increased expression of LY6I mRNA (PMID 16931933)
- [the compound co-treated with Lamivudine co-treated with Indinavir] results in decreased expression of MCP mRNA (PMID 16931933)
- [the compound co-treated with Lamivudine co-treated with Saquinavir] results in decreased expression of MCP mRNA (PMID 16931933)
- [the compound co-treated with Lamivudine] results in decreased expression of MCP mRNA (PMID 16931933)
- [the compound co-treated with Lamivudine] affects the expression of ME1 mRNA (PMID 11741158)
- [the compound co-treated with Lamivudine co-treated with Indinavir] results in increased expression of ME1 mRNA (PMID 11741158)
- [the compound co-treated with Lamivudine] results in increased expression of MFN1 mRNA (PMID 18313992)
- [the compound co-treated with Lamivudine] results in increased expression of MFN2 mRNA (PMID 18313992)
- [the compound co-treated with Lamivudine co-treated with Indinavir] results in increased expression of MGAT4C mRNA (PMID 16931933)
- [the compound co-treated with Lamivudine co-treated with Saquinavir] results in increased expression of MGAT4C mRNA (PMID 16931933)
- [the compound co-treated with Lamivudine] results in increased expression of MGAT4C mRNA (PMID 16931933)
- [the compound co-treated with Lamivudine co-treated with Indinavir] results in decreased expression of MRAP mRNA (PMID 16931933)
- [the compound co-treated with Lamivudine co-treated with Saquinavir] results in decreased expression of MRAP mRNA (PMID 16931933)
- [the compound co-treated with Lamivudine co-treated with Indinavir] results in increased expression of MYOD1 mRNA (PMID 16931933)
- [the compound co-treated with Lamivudine co-treated with Saquinavir] results in increased expression of MYOD1 mRNA (PMID 16931933)
- [the compound co-treated with Lamivudine] results in increased expression of MYOD1 mRNA (PMID 16931933)
- [the compound co-treated with Lamivudine co-treated with Indinavir] results in increased expression of NAP1L5 mRNA (PMID 16931933)
- [the compound co-treated with Lamivudine co-treated with Saquinavir] results in increased expression of NAP1L5 mRNA (PMID 16931933)
- [the compound co-treated with Lamivudine] results in increased expression of NAP1L5 mRNA (PMID 16931933)
- [the compound co-treated with Lamivudine] results in decreased expression of ND2 mRNA (PMID 18313992)
- [the compound co-treated with Lamivudine] results in decreased expression of ND5 mRNA (PMID 17526437, 18313992)
- [the compound co-treated with Lamivudine] results in increased expression of NDUFAB1 mRNA (PMID 18313992)
- [the compound co-treated with Lamivudine] results in increased expression of NDUFAF1 mRNA (PMID 18313992)
- [the compound co-treated with Lamivudine] results in decreased expression of NDUFB3 mRNA (PMID 18313992)
- [the compound co-treated with Lamivudine] results in decreased expression of NDUFB5 mRNA (PMID 18313992)
- [the compound co-treated with Lamivudine] results in increased expression of NDUFB9 mRNA (PMID 18313992)
- [the compound co-treated with Lamivudine] results in increased expression of NDUFC1 mRNA (PMID 18313992)
- [the compound co-treated with Lamivudine] results in increased expression of NDUFS1 mRNA (PMID 18313992)
- [the compound co-treated with Lamivudine co-treated with Indinavir] results in decreased expression of NOCT mRNA (PMID 16931933)
- [the compound co-treated with Lamivudine co-treated with Saquinavir] results in decreased expression of NOCT mRNA (PMID 16931933)
- [the compound co-treated with Lamivudine] results in decreased expression of NOCT mRNA (PMID 16931933)
- [the compound co-treated with Lamivudine co-treated with Indinavir] results in increased expression of NPPA mRNA (PMID 11706060)
- [the compound co-treated with Lamivudine co-treated with Indinavir] results in increased expression of NUP210 mRNA (PMID 16931933)
- [the compound co-treated with Lamivudine co-treated with Saquinavir] results in increased expression of NUP210 mRNA (PMID 16931933)
- [the compound co-treated with Lamivudine] results in increased expression of NUP210 mRNA (PMID 16931933)
- [the compound co-treated with Lamivudine] results in increased expression of NXNL2 mRNA (PMID 16931933)
- [the compound co-treated with Lamivudine co-treated with Indinavir] results in increased expression of OAZ3 mRNA (PMID 16931933)
- [the compound co-treated with Lamivudine co-treated with Saquinavir] results in increased expression of OAZ3 mRNA (PMID 16931933)
- [the compound co-treated with Lamivudine] results in increased expression of OPA1 mRNA (PMID 18313992)
- [the compound co-treated with Lamivudine] results in increased expression of OPRL1 mRNA (PMID 16931933)
- [the compound co-treated with Lamivudine co-treated with Indinavir] results in increased expression of OR8G37 mRNA (PMID 16931933)
- [the compound co-treated with Lamivudine co-treated with Saquinavir] results in increased expression of OR8G37 mRNA (PMID 16931933)
- [the compound co-treated with Lamivudine] results in increased expression of OR8G37 mRNA (PMID 16931933)
- [the compound co-treated with Lamivudine co-treated with Indinavir] results in increased expression of PCDH15 mRNA (PMID 16931933)
- [the compound co-treated with Lamivudine co-treated with Saquinavir] results in increased expression of PCDH15 mRNA (PMID 16931933)
- [the compound co-treated with Lamivudine] results in increased expression of PCDH15 mRNA (PMID 16931933)
- [the compound co-treated with Lamivudine co-treated with Indinavir] results in decreased expression of PFKFB3 mRNA (PMID 16931933)
- [the compound co-treated with Lamivudine co-treated with Saquinavir] results in decreased expression of PFKFB3 mRNA (PMID 16931933)
- [the compound co-treated with Lamivudine] results in increased expression of PGAP6 mRNA (PMID 16931933)
- [the compound co-treated with Lamivudine co-treated with Indinavir] results in decreased expression of PHF6 mRNA (PMID 16931933)
- [the compound co-treated with Lamivudine co-treated with Saquinavir] results in decreased expression of PHF6 mRNA (PMID 16931933)
- [the compound co-treated with Lamivudine] results in decreased expression of PHF6 mRNA (PMID 16931933)
- [the compound co-treated with Lamivudine co-treated with Indinavir] results in increased expression of PIDD1 mRNA (PMID 16931933)
- [the compound co-treated with Lamivudine co-treated with Saquinavir] results in increased expression of PIDD1 mRNA (PMID 16931933)
- [the compound co-treated with Lamivudine co-treated with Indinavir] results in increased expression of PIWIL2 mRNA (PMID 16931933)
- [the compound co-treated with Lamivudine co-treated with Saquinavir] results in increased expression of PIWIL2 mRNA (PMID 16931933)
- [the compound co-treated with Lamivudine] results in increased expression of PIWIL2 mRNA (PMID 16931933)
- [the compound co-treated with Lamivudine co-treated with Indinavir] results in decreased expression of POU5F1 mRNA (PMID 16931933)
- [the compound co-treated with Lamivudine co-treated with Saquinavir] results in decreased expression of POU5F1 mRNA (PMID 16931933)
- [the compound co-treated with Lamivudine] results in decreased expression of POU5F1 mRNA (PMID 16931933)
- [the compound co-treated with Lamivudine co-treated with Indinavir] results in increased expression of PPN mRNA (PMID 16931933)
- [the compound co-treated with Lamivudine co-treated with Saquinavir] results in increased expression of PPN mRNA (PMID 16931933)
- [the compound co-treated with Lamivudine co-treated with Indinavir] results in increased expression of PRDM1 mRNA (PMID 16931933)
- [the compound co-treated with Lamivudine co-treated with Saquinavir] results in increased expression of PRDM1 mRNA (PMID 16931933)
- [the compound co-treated with Lamivudine co-treated with Indinavir] results in increased expression of PRL2C2 mRNA (PMID 16931933)
- [the compound co-treated with Lamivudine co-treated with Saquinavir] results in increased expression of PRL2C2 mRNA (PMID 16931933)
- [the compound co-treated with Lamivudine co-treated with Indinavir] results in increased expression of PRL2C3 mRNA (PMID 16931933)
- [the compound co-treated with Lamivudine co-treated with Saquinavir] results in increased expression of PRL2C3 mRNA (PMID 16931933)
- [the compound co-treated with Lamivudine co-treated with Indinavir] results in increased expression of PRL2C4 mRNA (PMID 16931933)
- [the compound co-treated with Lamivudine co-treated with Saquinavir] results in increased expression of PRL2C4 mRNA (PMID 16931933)
- [the compound co-treated with Lamivudine co-treated with Indinavir] results in decreased expression of REEP6 mRNA (PMID 16931933)
- [the compound co-treated with Lamivudine co-treated with Saquinavir] results in decreased expression of REEP6 mRNA (PMID 16931933)
- [the compound co-treated with Lamivudine] results in decreased expression of REEP6 mRNA (PMID 16931933)
- 2,6-dimethyl-3,5-bis(2'-propoxyethoxycarbonyl)-4-(2''-difluoromethoxyphenyl)-1,4-dihydropyridine inhibits the reaction [the compound results in increased expression of RELA protein] (PMID 18801031)
- glutapyrone inhibits the reaction [the compound results in increased expression of RELA protein] (PMID 18801031)
- tauropyrone inhibits the reaction [the compound results in increased expression of RELA protein] (PMID 18801031)
- [the compound co-treated with Lamivudine co-treated with Indinavir] results in increased expression of RNF151 mRNA (PMID 16931933)
- [the compound co-treated with Lamivudine co-treated with Saquinavir] results in increased expression of RNF151 mRNA (PMID 16931933)
- [the compound co-treated with Lamivudine] results in increased expression of RNF151 mRNA (PMID 16931933)
- [the compound co-treated with Lamivudine co-treated with Indinavir] results in decreased expression of RPAIN mRNA (PMID 16931933)
- [the compound co-treated with Lamivudine co-treated with Saquinavir] results in decreased expression of RPAIN mRNA (PMID 16931933)
- [the compound co-treated with Lamivudine] results in decreased expression of RPAIN mRNA (PMID 16931933)
- [the compound co-treated with Lamivudine co-treated with Indinavir] results in decreased expression of S100A8 mRNA (PMID 16931933)
- [the compound co-treated with Lamivudine co-treated with Saquinavir] results in decreased expression of S100A8 mRNA (PMID 16931933)
- [the compound co-treated with Lamivudine] results in decreased expression of SDHB mRNA (PMID 18313992)
- [the compound co-treated with Lamivudine] results in decreased expression of SERINC1 mRNA (PMID 16931933)
- [the compound co-treated with Lamivudine co-treated with Indinavir] results in increased expression of SERPINA1A mRNA (PMID 16931933)
- [the compound co-treated with Lamivudine co-treated with Saquinavir] results in increased expression of SERPINA1A mRNA (PMID 16931933)
- [the compound co-treated with Lamivudine] results in increased expression of SERPINA1A mRNA (PMID 16931933)
- [the compound co-treated with Lamivudine] results in increased expression of SFXN1 mRNA (PMID 18313992)
- [the compound co-treated with Lamivudine] results in increased expression of SFXN2 mRNA (PMID 18313992)
- [the compound co-treated with Lamivudine] results in increased expression of SFXN4 mRNA (PMID 18313992)
- [the compound co-treated with Lamivudine] results in increased expression of SGPP1 mRNA (PMID 18313992)
- [the compound co-treated with Lamivudine] results in decreased expression of SLC25A12 mRNA (PMID 18313992)
- [the compound co-treated with Lamivudine] results in increased expression of SLC25A15 mRNA (PMID 18313992)
- [the compound co-treated with Lamivudine] results in decreased expression of SLC25A19 mRNA (PMID 18313992)
- [the compound co-treated with Lamivudine] results in decreased expression of SLC25A2 mRNA (PMID 18313992)
- [the compound co-treated with Lamivudine] results in increased expression of SLC25A20 mRNA (PMID 18313992)
- [the compound co-treated with Lamivudine] results in increased expression of SLC25A29 mRNA (PMID 18313992)
- [the compound co-treated with Lamivudine] results in decreased expression of SLC25A3 mRNA (PMID 18313992)
- [the compound co-treated with Lamivudine] results in increased expression of SLC25A4 mRNA (PMID 18313992)
- [the compound co-treated with Lamivudine] results in increased expression of SLC40A1 mRNA (PMID 18313992)
- SOD2 protein results in decreased susceptibility to the compound (PMID 19398959)
- [the compound co-treated with Lamivudine co-treated with Indinavir] results in increased expression of SPINK5 mRNA (PMID 16931933)
- [the compound co-treated with Lamivudine co-treated with Saquinavir] results in increased expression of SPINK5 mRNA (PMID 16931933)
- [the compound co-treated with Lamivudine] results in increased expression of SPINK5 mRNA (PMID 16931933)
- [the compound co-treated with Lamivudine] results in decreased expression of STAR mRNA (PMID 18313992)
- [the compound co-treated with Lamivudine] results in increased expression of SUB1 mRNA (PMID 16931933)
- [the compound co-treated with Lamivudine co-treated with Indinavir] results in increased expression of SVAL2 mRNA (PMID 16931933)
- [the compound co-treated with Lamivudine co-treated with Saquinavir] results in increased expression of SVAL2 mRNA (PMID 16931933)
- [the compound co-treated with Lamivudine] results in increased expression of SVAL2 mRNA (PMID 16931933)
- [the compound co-treated with Lamivudine] results in increased expression of TIMM17B mRNA (PMID 18313992)
- [the compound co-treated with Lamivudine] results in increased expression of TIMM23 mRNA (PMID 18313992)
- [the compound co-treated with Lamivudine co-treated with Indinavir] results in increased expression of TIMP2 mRNA (PMID 16931933)
- [the compound co-treated with Lamivudine co-treated with Saquinavir] results in increased expression of TIMP2 mRNA (PMID 16931933)
- [the compound co-treated with Lamivudine] results in increased expression of TIMP2 mRNA (PMID 16931933)
- TK1 protein results in increased metabolism of the compound (PMID 15708581)
- TK1 protein results in increased susceptibility to the compound (PMID 15708581)
- [the compound co-treated with Lamivudine] results in increased expression of TK2 mRNA (PMID 18313992)
- [the compound co-treated with Lamivudine co-treated with Indinavir] results in increased expression of TRIM42 mRNA (PMID 16931933)
- [the compound co-treated with Lamivudine co-treated with Saquinavir] results in increased expression of TRIM42 mRNA (PMID 16931933)
- [the compound co-treated with Lamivudine] results in increased expression of TRIM42 mRNA (PMID 16931933)
- [the compound co-treated with Lamivudine] results in decreased expression of TWNK mRNA (PMID 18313992)
- [the compound co-treated with Lamivudine] results in increased expression of UQCRB mRNA (PMID 18313992)
- [the compound co-treated with Lamivudine] results in increased expression of UQCRC1 mRNA (PMID 17526437, 18313992)
- [the compound co-treated with Lamivudine] results in decreased expression of UQCRC2 mRNA (PMID 18313992)
- [the compound co-treated with Lamivudine] results in decreased expression of VDAC1 mRNA (PMID 18313992)
- [the compound co-treated with Lamivudine] results in decreased expression of VDR mRNA (PMID 11741158)
- [the compound co-treated with Lamivudine] results in decreased expression of VPS4B mRNA (PMID 16931933)
- [the compound co-treated with Lamivudine co-treated with Indinavir] results in increased expression of WNT10A mRNA (PMID 16931933)
- [the compound co-treated with Lamivudine co-treated with Saquinavir] results in increased expression of WNT10A mRNA (PMID 16931933)

Effects on cell and tissue processes:
- the compound results in decreased adipose tissue development, in Swiss 3T3 Cells (PMID 11741158)
- the compound results in decreased fatty acid oxidation, in Liver, Mitochondria, Liver (PMID 38676573)

Compound: Zidovudine (MeSH D015215)
